# N-hydroxy-L-isoleucine,[reduced NADPH---hemoprotein reductase]:oxygen oxidoreductase (N-hydroxylating)
KEGG reaction R10028

## Equation
N-Hydroxy-L-isoleucine + Oxygen + [Reduced NADPH---hemoprotein reductase] <=> N,N-Dihydroxy-L-isoleucine + [Oxidized NADPH---hemoprotein reductase] + H2O

## Compounds
- H2O (C00001, H2O)
- Oxygen (C00007, O2)
- [Reduced NADPH---hemoprotein reductase] (C03024)
- [Oxidized NADPH---hemoprotein reductase] (C03161)
- N-Hydroxy-L-isoleucine (C20310, C6H13NO3)
- N,N-Dihydroxy-L-isoleucine (C20311, C6H13NO4)

## Substrate-product pairs
- NADPH / NADP+ (RC00001)
- N-Hydroxy-L-isoleucine / N,N-Dihydroxy-L-isoleucine (RC01918)

## Pathways
- Cyanoamino acid metabolism (map00460)
- Biosynthesis of secondary metabolites (map01110)

## Enzymes
- valine N-monooxygenase (EC 1.14.14.38)
- isoleucine N-monooxygenase (EC 1.14.14.39)

## Orthologs
- valine N-monooxygenase (CYP79D1_2, K13401)
- isoleucine N-monooxygenase (CYP79D3_4, K14984)

## Comment
- the second step of three-step reaction (see R09403, R10027+R10028+R10029)

## Cross-references
- RHEA: 30486
